Interferon-I antiviral response, antagonized by SARS-CoV-2
Key event 1901, AOP-Wiki

Level of organisation: Cellular
Cell type: epithelial cell
Organ: organ
Component: process type I interferon signaling pathway (GO:0060337), object interferon alpha (PR:000024938), action decreased
Component: process type I interferon signaling pathway (GO:0060337), object interferon beta (PR:000024939), action decreased
Component: process cellular response to exogenous dsRNA (GO:0071360), object RNA viral genome (GO:0019022), action occurrence
Upstream events: SARS-CoV-2 cell entry
Downstream events: Increased SARS-CoV-2 production
Taxa (evidence): humans (high), mink (high), cat (high), rhesus macaque (high), dog (moderate), mammals (high)
Life stages: All life stages (high)
Sex: Unspecific (high)

Part of:
- Binding of SARS-CoV-2 to ACE2 receptor leading to acute respiratory distress associated mortality (AOP 320, as key event)
- Binding to ACE2 leading to thrombosis and disseminated intravascular coagulation (AOP 379, as key event)
- Binding of SARS-CoV-2 to ACE2 in enterocytes leads to intestinal barrier disruption (AOP 422, as key event)
- Binding of SARS-CoV-2 to ACE2 leads to viral infection proliferation (AOP 430, as key event)
- Binding of SARS-CoV-2 to ACE2 leads to hyperinflammation (via cell death) (AOP 468, as key event)

How it works:
SARS-CoV-2 is an enveloped virus with a single-stranded RNA genome of ~30 kb, sequence orientation in a 5’ to 3’ direction typical of positive sense and reflective of the resulting mRNA (doi:https://doi.org/10.1016/j.cell.2020.04.01). The SARS-CoV-2 genome contains a 5’-untranslated region (UTR; 265 bp), ORF1ab (21,289 bp) holding two overlapping open reading frames (13,217 bp and 21,289 bp, respectively) that encode two polyproteins (Kim et al. 2020; O’Leary et al. 2020). Viral transcription and replication is explained in depth in KE1847. Briefly, the first event upon cell entry is the primary translation of the ORF1a and ORF1b genomic RNA to produce non-structural proteins (NSPs). The ORF1a produces polypeptide 1a (pp1a, 440–500 kDa) that is cleaved into NSP-1 through NSP-11. A -1-ribosome frameshift occurs immediately upstream of the ORF1a stop codon, to allow translation through ORF1b, yielding 740–810 kDa polypeptide pp1ab, which is cleaved into 15 NSPs (duplications of NSP1-11 and five additional proteins, NSP12-16). Viral proteases NSP3 and NSP5 cleave the polypeptides through domains functioning as a papain-like protease and a 3C-like protease, respectively (doi:https://doi.org/10.1016/j.cell.2020.04.01). The NSPs, structural proteins, and accessory proteins are encoded by 10 ORFs in the SARS-CoV-2 RNA genome. They may have multiple functions during viral replication as well as in evasion of the host innate immune response, thus augmenting viral replication and spread (Amor et al. 2020). Extensive protein-protein interaction (Gordon et al. 2020) and viral protein-host RNA interaction networks have been demonstrated between the viral NSPs and accessory proteins and host molecules.
This key event is focused on the specific viral:host protein interactions within the infected cell that are involved in the IFN-I antiviral response pathways. IFN-I is the main component of the innate immune system that is suppressed by the SARS-CoV-2 coronavirus early in infection. The primary form of host intracellular virus surveillance detects viral components to induce an immediate systemic type I interferon (IFN) response. Cellular RNA sensors called pattern recognition receptors (PRRs) such as RIG-I, MDA5 and LGP2 detect the presence of viral RNAs and promote nuclear translocation of the transcription factor IRF3, leading to transcription, translation, and secretion of IFN-α and IFN-β. This in turn leads to interaction with the IFN receptor (IFNAR), phosphorylation of STAT1 and 2, and transcription and translation of hundreds of antiviral genes (Quarleri and Delpino, 2021).
Interactions between SARS-CoV-2 proteins and human RNAs thwart the IFN response upon infection: NSP1 binds to 40S ribosomal RNA in the mRNA entry channel of the ribosome to inhibit host mRNA translation; NSP8 and NSP9 displace signal recognition particle proteins (SRP54, 27 and 19) to bind to the 7SL RNA and block protein trafficking to the cell membrane (Banerjee et al. 2020; Gordon et al. 2020). Xia et al. (2020) found that NSP6 and NSP13 antagonize IFN-I production via distinct mechanisms: NSP6 binds TANK binding kinase 1 (TBK1) to suppress interferon regulatory factor 3 (IRF3) phosphorylation, and NSP13 binds and blocks TBK1 phosphorylation. NSP14 induces lysosomal degradation of type 1 IFNAR to prevent STAT activation (Hayn et al. 2021). ORF6 hijacks KPNA2 to block IRF3, and Nup98/RAE1 to block STAT nuclear import, to silence IFN-I gene expression (Xia and Shi, 2020). ORF7a suppresses STAT2 phosphorylation and ORF7b suppresses STAT1 and STAT2 phosphorylation to block ISGF3 complex formation with IRF9 (Xia and Shi, 2020). ORF8 interacts and downregulates MHC-I (Zhang et al 2020), and has been reported to block INFβ expression, but the mechanism has not been identified (Rashid et al. 2021; Li et al. 2020). ORF9b antagonizes Type I Interferons by targeting multiple components of RIG-I/MDA-5-MAVS, TOMM70, NEMO and cGAS-STING signalling (Han et al. 2020; Jiang et al. 2020; Wu et al. 2021; Gordon et al 2020).
Following is a table of the current state of knowledge of SARS-CoV-2 protein putative functions in relation to IFN-I antiviral response antagonism.
Gene | Protein | Function | Role in early innate immune evasion
| | |
ORF1a | NSP1 | NSP1 antagonizes interferon induction to suppress host antiviral response. | DNA Polymerase Alpha Complex: Regulates the activation of IFN-I through cytosolic RNA-DNA synthesis (POLA1/2-PRIM1/2) and primes DNA replication in the nucleus (Gordon et al. 2020; Chaudhuri et al. 2020). Can also inhibit host gene expression by binding to ribosomes and modifying host mRNAs (Shi et al. 2020; Schubert et al. 2020; Thoms et al. 2020).
| NSP2 | While not essential for viral replication, deletion of NSP2 diminishes viral growth and RNA synthesis | Translation repression through binding GIGYF2and EIF4E2 (4EHP) (Gupta et al. 2021)
| NSP3 | Papain-like protease (Plpro); Cleaves the ORF1a and 1ab polypeptides | Suppresses IFN-I: Cleaves IRF3 (Moustaqil et al. 2021); binds/cleaves ISG15 (Rui et al. 2021; Shin et al. 2020; Liu et al. 2021; Klemm et al. 2020)
| NSP5 | 3C-like protease (3CLpro); Cleaves the ORF1a and 1ab polypeptides | Binds STING (Rui et al. 2021)
| NSP6 | Limits autophagosome expansion | Suppresses IFN-I expression: Binds TBK-1 to supress IRF3 phosphorylation (Xia et al. 2020; Quarleri and Delpino, 2021)
| NSP7 | In complex with NSP8 forms primase as part of multimeric RNA-dependent RNA replicase (RdRp) |
| NSP8 | Replication complex with NSP7, NSP9 and NSP12 | Binds SRP72/54/19 (Gordon et al. 2020) and 7SL RNA to block IFN membrane transport (Banerjee et al. 2020)
| NSP9 | Replication complex with NSP7, NSP8 and NSP12 | Binds SRP and 7SL RNA with NSP8 to block IFN membrane transport (Banerjee et al. 2020)
ORF1b | NSP13 | Helicase and triphosphatase that initiates the first step in viral mRNA capping. | Binds TBK1 (Xia et al. 2020)
| NSP14 | | Induces lysosomal degradation of IFNAR1 (Hayn et al. 2021)
ORF2 | Spike (S) | ACE2 interaction, cell entry |
ORF3a | ORF3a | Interacts with M, S, E and 7a; form viroporins; immune evasion | Binds STING (Rui et al 2021)
ORF4 | Envelope (E) | Viral assembly and budding |
ORF5 | Membrane (M) | Viral assembly | Interacts with RIG-I and MAVS sensors of viral RNA (Fu et al 2020)
ORF6 | ORF6 | Viral pathogenesis and virulence; interacts with ORF8; promotes RNA polymerase activity | Hijacks the nuclear importin Karyopherin a 2 (KPNA2) to block IRF3 (Xia and Shi, 2020) and Nup98/RAE1 to block STAT nuclear import (Miorin et al. 2020; Kato et al. 2020), leading to the silence of downstream ISGs
ORF7a | ORF7a | Interacts with S, ORF3a; immune evasion | Suppresses STAT2 phosphorylation to block IFN-I response (Xia and Shi, 2020).
ORF7b | ORF7b | Structural component of virion | Suppresses STAT1 and STAT2 phosphorylation to block IFN-I response (Xia and Shi, 2020)
ORF8 | ORF8 | Immune evasion | Interacts and downregulates MHC-I (Zhang et al. 2020). May inhibit type I interferon (IFN-β) and interferon-stimulated response element (ISRE) (Rashid et al. 2020; Li et al. 2020)
ORF9 | Nucleocapsid (N) | Stabilizes viral RNA | Attenuates stress granule formation: G3BP1/2 (Chen et al. 2020; Cascarina et al. 2020); G3BP1 also interacts with RIG-I (Kim et al. 2019) and STAT1/2 (Mu et al. 2020)
ORF9b | ORF9b | Immune evasion | Membrane protein antagonizes Type I Interferons by targeting multiple components of RIG-I/MDA-5-MAVS, TOMM70, NEMO, and cGAS-STING signaling pathways (Fu et al. 2020; Chen et al. 2020; Han et al. 2020; Jiang et al. 2020; Wu et al. 2021; Gordon et al 2020)

How it is measured or detected:
Detection of IFN-I suppression involves measuring gene promoter/transcription activation (luciferase assays), gene up/down regulation (quantitative PCR), protein-protein interaction (immunoprecipitation, immunoblotting) or in-situ co-location of viral and host proteins (immunofluorescent or confocal microscopy) in cell culture. Examples of methods used include the following:
Interferon I decrease (Xia et al. 2020):
- IFN-I production and signaling luciferase reporter assays
- Co-immunoprecipitation and western blot
- Indirect immunofluorescence assays
- DNA assembly and RNA transcription of a luciferase replicon for SARS-CoV-2
- Replicon RNA electroporation and luciferase reporter assay
SARS-CoV-2 ORF9b inhibits RIG-I-MAVS antiviral signaling (Wu et al. 2021)
- Viral- and host-protein-specific antibodies
- Immunoprecipitation
- Immunofluorescent microscopy
- Dual-luciferase reporter assays
- Fluorescence quantification immunoblotting
SARS-CoV-2-Human Protein-Protein Interaction Map (Gordon et al. 2020)
- Cloning and expression of viral proteins via plasmid transfection into HEK293T cell line
- Protein affinity purification using MagStrep beads with detection by anti-strep western blot of cell lysate
- Global analysis of SARS-CoV-2 host interacting proteins using affinity purification-mass spectrometry

Taxonomic applicability:
Broad mammalian host range based on spike protein tropism for and binding to ACE2 (Conceicao et al. 2020; Wu et al. 2020) and cross-species ACE2 structural analysis (Damas et al. 2020). Some literature found on non-human hosts indicates that NSPs and accessory proteins can interact in a similar manner with bird (chicken) and other mammal proteins in the IFN-I pathway (Moustaqil et al. 2021; Rui et al. 2021).

References:
Amor et al. 2020. Innate immunity during SARS-CoV-2: evasion strategies and activation trigger hypoxia and vascular damage. Clinical and Experimental Immunology, 202: 193–209. doi: 10.1111/cei.13523
Andres et al. 2020. SARS-CoV-2 ORF9c Is a Membrane-Associated Protein that Suppresses Antiviral Responses in Cells. bioRxiv preprint doi: https://doi.org/10.1101/2020.08.18.256776
Banerjee et al. 2020. SARS-CoV-2 disrupts splicing, translation, and protein trafficking to supress host defenses. Cell 183, 1325–1339. https://doi.org/10.1016/j.cell.2020.10.004
Cascarina and Ross, 2020. A proposed role for the SARS-CoV-2 nucleocapsid protein in the formation and regulation of biomolecular condensates. The FASEB Journal, 34:9832–9842. DOI: 10.1096/fj.202001351
Chaudhuri, A. 2021. Comparative analysis of non-structural protein 1 of SARS-CoV2 with SARS-CoV1 and MERS-CoV: An in-silico study. Journal of Molecular Structure, Volume 1243, 130854, https://doi.org/10.1016/j.molstruc.2021.130854.
Chen et al. 2021. SARS-CoV-2 Nucleocapsid Protein Interacts with RIG-I and Represses RIG-Mediated IFN-β Production. Viruses. 13(1):47. https://doi.org/10.3390/v13010047
Conceicao et al. 2020. The SARS-CoV-2 Spike protein has a broad tropism for mammalian ACE2 proteins. PLoS Biol 18(12): e3001016. https://doi.org/10.1371/journal.pbio.3001016
Damas et al. 2020. Broad host range of SARS-CoV-2 predicted by comparative and structural analysis of ACE2 in vertebrates. PNAS vol. 117 no. 36:22311–22322 www.pnas.org/cgi/doi/10.1073/pnas.2010146117
Fu et al. 2021. SARS-CoV-2 membrane glycoprotein M antagonizes the MAVS-mediated innate antiviral response. Cell Mol Immunol 18: 613–620. https://doi.org/10.1038/s41423-020-00571-x
Gordon et al. 2020. A SARS-CoV-2 protein interaction map reveals targets for drug repurposing. Nature 483:459-473. https://doi.org/10.1038/s41586-020-2286-9
Gupta et al. 2021. CryoEM and AI reveal a structure of SARS-CoV-2 Nsp2, a multifunctional protein involved in key host processes. bioRxiv 2021.05.10.443524; doi: https://doi.org/10.1101/2021.05.10.443524
Han et al. 2020. SARS-CoV-2 ORF9b Antagonizes Type I and III Interferons by Targeting Multiple Components of RIG-I/MDA-5-MAVS, TLR3-TRIF, and cGAS-STING Signaling Pathways. bioRX https://doi.org/10.1101/2020.08.16.252973
Hayn et al. 2021. Systematic functional analysis of SARS-CoV-2 proteins uncovers viral innate immune antagonists and remaining vulnerabilities. Cell Reports 35, 109126. https://doi.org/10.1016/j.celrep.2021.109126
Jiang et al. 2020. SARS-CoV-2 Orf9b suppresses type I interferon responses by targeting TOM70. Cellular & Molecular Immunology 17:998–1000; https://doi.org/10.1038/s41423-020-0514-8
Kato et al. 2021. Overexpression of SARS-CoV-2 protein ORF6 dislocates RAE1 and NUP98 from the nuclear pore complex. Biochemical and Biophysical Research Communications 536:59-66 https://doi.org/10.1016/j.bbrc.2020.11.115
Kim et al. 2019. The stress granule protein G3BP1 binds viral dsRNA and RIG-I to enhance interferon-β response. J. Biol. Chem. 294(16): 6430–6438. DOI 10.1074/jbc.RA118.005868
Kim et al. 2020. The Architecture of SARS-CoV-2 Transcriptome. Cell 181, 914–921. https://doi.org/10.1016/j.cell.2020.04.011
Li et al. 2020. The ORF6, ORF8 and nucleocapsid proteins of SARS-CoV-2 inhibit type I interferon signaling pathway. Virus Research vol. 286. https://doi.org/10.1016/j.virusres.2020.198074
Liu et al. 2021. ISG15-dependent activation of the sensor MDA5 is antagonized by the SARS-CoV-2 papain-like protease to evade host innate immunity. Nature Microbiol 6: 467–478. https://doi.org/10.1038/s41564-021-00884-1
Moustaqil et al. 2021. SARS-CoV-2 proteases PLpro and 3CLpro cleave IRF3 and critical modulators of inflammatory pathways (NLRP12 and TAB1): implications for disease presentation across species, Emerging Microbes & Infections, 10:1, 178-195. https://doi.org/10.1080/22221751.2020.1870414
Mu et al. 2020. SARS-CoV-2 N protein antagonizes type I interferon signaling by suppressing phosphorylation and nuclear translocation of STAT1 and STAT2. Cell Discov 6, 65. https://doi.org/10.1038/s41421-020-00208-3
O’Leary et al. 2020 Unpacking Pandora from Its Box: Deciphering the Molecular Basis of the SARS-CoV-2 Coronavirus. Int. J. Mol. Sci. 2021, 22, 386. https://doi.org/10.3390/ijms22010386
Quarleri and Delpino, 2020. Type I and III IFN-mediated antiviral actions counteracted by SARS-CoV-2 proteins and host inherited factors. Cytokine & Growth Factor Reviews, 58: 55-65. https://doi.org/10.1016/j.cytogfr.2021.01.003
Rashid et al. The ORF8 protein of SARS-CoV-2 induced endoplasmic reticulum stress and mediated immune evasion by antagonizing production of interferon beta. Virus Research 296, 198350. https://doi.org/10.1016/j.virusres.2021.198350
Ren et al. 2020. The ORF3a protein of SARS-CoV-2 induces apoptosis in cells. Cellular & Molecular Immunology 17:881–883; https://doi.org/10.1038/s41423-020-0485-9
Rui et al. 2021. Unique and complementary suppression of cGAS-STING and RNA sensing-triggered innate immune responses by SARS-CoV-2 proteins. Sig Transduct Target Ther 6, 123. https://doi.org/10.1038/s41392-021-00515-5
Schubert et al. 2020. SARS-CoV-2 Nsp1 binds the ribosomal mRNA channel to inhibit translation. Nature Structural & Molecular Bio. 27:959-966. https://doi.org/10.1038/s41594-020-0511-8
Shin et al. 2020. Papain-like protease regulates SARS-CoV-2 viral spread and innate immunity. Nature 587: 657–662. https://doi.org/10.1038/s41586-020-2601-5
Thoms et al. 2020. Structural basis for translational shutdown and immune evasion by the Nsp1 protein of SARS-CoV-2. Science 369(6508): 1249-1255. DOI: 10.1126/science.abc8665
Wu et al. 2021. SARS-CoV-2 ORF9b inhibits RIG-I-MAVS antiviral signaling by interrupting K63-linked ubiquitination of NEMO. Cell Reports 34, 108761. https://doi.org/10.1016/j.celrep.2021.108761
Wu et al. 2020. Broad host range of SARS-CoV-2 and the molecular basis for SARS-CoV-2 binding to cat ACE2. Cell Discovery 6:68. https://doi.org/10.1038/s41421-020-00210-9
Xia et al. 2020. Evasion of Type I Interferon by SARS-CoV-2. Cell Reports 33, 108234. https://doi.org/10.1016/j.celrep.2020.108234
Xia and Shi, 2020. Antagonism of Type I Interferon by Severe Acute Respiratory Syndrome Coronavirus 2. Journal of Interferon & Cytokine Research v.40, no. 12 DOI:10.1089/jir.2020.0214
Zhang et al. 2020. The ORF8 Protein of SARS-CoV-2 Mediates Immune Evasion through Potently Downregulating MHC-I. bioRxiv preprint doi: https://doi.org/10.1101/2020.05.24.111823